Summary of glucose effects on proteins involved in glycolysis/gluconeogenesis and the TCA/glyoxylate cycle
Comparative proteomic analysis of transition of saccharomyces cerevisiae from glucose-deficient medium to glucose-rich medium. Bennett J Giardina, et al. Proteome Sci. 2012;10:40-40. PMC3607935, F5

Summary of glucose effects on proteins involved in glycolysis/gluconeogenesis and the TCA/glyoxylate cycle. Glucose down-regulates Hxk1p, Pgi1p, and Pgm2p in the glycolytic pathway. Glucose also down-regulates Fbp1p in the gluconeogenic pathway, Icl1p and Mls1p in the TCA/glyoxylate cycle, and Ach1p in acetate metabolism. Mdh2p and Pck1p are known to be down-regulated by glucose and are included in this figure.
